# probable siderophore receptor (PA1365)

Organism: Pseudomonas aeruginosa PAO1
Location: Outer Membrane
General function: transport, siderophore transport, cell surface receptor signaling pathway
Specific function: iron ion binding, transporter activity, receptor activity, siderophore transmembrane transporter activity, signaling receptor activity, siderophore uptake transmembrane transporter activity